Organisms with evidence: Glycine max, Glycyrrhiza echinata, Glycyrrhiza glabra, Medicago truncatula, Panax ginseng
Source: MetaCyc

Reaction steps:
1. (3S)-2,3-epoxy-2,3-dihydrosqualene => β-amyrin (EC 5.4.99.39)
   enzyme: β-amyrin synthase [Kalanchoe daigremontiana], encoded by TAS (E2IUA6), FRS (E2IUA8), GLS (E2IUA7)
   enzyme: β-amyrin synthase [Solanum lycopersicum], encoded by TTS1 (E7DN63), TTS2 (E7DN64)
   enzyme: β-amyrin synthase, gene not recorded
   enzyme: β-amyrin synthase [Bruguiera gymnorhiza], encoded by BgbAS (A8CDT2)
   enzyme: β-amyrin synthase [Rhizophora stylosa], encoded by RsM2 (A8C981), RsM1 (A8C980)
   enzyme: β-amyrin synthase [Panax ginseng], encoded by OSCPNY1 (O82140)
   enzyme: β-amyrin synthase [Avena strigosa], encoded by SAD1 (Q93WU1)
   enzyme: β-amyrin synthase [Kandelia candel], encoded by KcMS (Q05K37)
   enzyme: β-amyrin synthase [Gentiana straminea], encoded by AS1 (C1K2M2)
   enzyme: β-amyrin synthase [Medicago truncatula], encoded by bas1 (Q8GSL7)
   enzyme: beta-amyrin synthase [Arabidopsis thaliana], encoded by LUP1, LUP2
   enzyme: beta-amyrin synthase [Glycyrrhiza glabra], encoded by bAS1
   enzyme: beta-amyrin synthase [Catharanthus roseus], encoded by AS (I1Z9G0)
2. β-amyrin + a reduced [NADPH-hemoprotein reductase] + oxygen => 24-hydroxy-β-amyrin + an oxidized [NADPH-hemoprotein reductase] + H2O (EC 1.14.14.134)
   enzyme: β-amyrin-hydroxylase, gene not recorded (protein β-amyrin 24-hydroxylase)
   enzyme: beta-amyrin-hydroxylase [Glycine max], encoded by CYP93E1
3. 24-hydroxy-β-amyrin + a reduced [NADPH-hemoprotein reductase] + oxygen => soyasapogenol B + an oxidized [NADPH-hemoprotein reductase] + H2O (EC 1.14.14.M31)
   enzyme: 24-hydroxy-β-amyrin 22-monooxygenase [Medicago truncatula], encoded by CYP72A61v2 (H1A980)
4. β-amyrin + a reduced [NADPH-hemoprotein reductase] + oxygen => sophoradiol + an oxidized [NADPH-hemoprotein reductase] + H2O (EC 1.14.14.M31)
   no enzyme is linked to this step in the database
   follows step 1
5. sophoradiol + a reduced [NADPH-hemoprotein reductase] + oxygen => soyasapogenol B + an oxidized [NADPH-hemoprotein reductase] + H2O (EC 1.14.14.134)
   enzyme: sophoradiol 24-hydroxylase, gene not recorded (protein β-amyrin 24-hydroxylase)
   enzyme: sophoradiol 24-hydroxylase [Glycine max], encoded by CYP93E1
6. UDP-α-D-glucuronate + soyasapogenol B => H+ + UDP + soyasapogenol B-3-O-β-glucuronide (EC 2.4.1.262)
   enzyme: soyasapogenol glucuronosyltransferase, gene not recorded; inhibited by Mg2+
   follows step 3
7. UDP-α-D-galactose + soyasapogenol B-3-O-β-glucuronide => H+ + UDP + soyasaponin III (EC 2.4.1.272)
   enzyme: soyasapogenol B glucuronide galactosyltransferase [Glycine max], encoded by UGT73P2 (D4Q9Z4)
8. UDP-β-L-rhamnose + soyasaponin III => H+ + UDP + soyasaponin I (EC 2.4.1.273)
   enzyme: soyasaponin III rhamnosyltransferase [Glycine max], encoded by UGT91H4 (Glyma08g19290)

Genes (21): TAS, TTS1, BgbAS, RsM2, OSCPNY1, FRS, SAD1, KcMS, GLS, AS1, bas1, TTS2, RsM1, LUP1, LUP2, bAS1, AS, CYP93E1, CYP72A61v2, UGT73P2, UGT91H4

The pathway described above is: soybean saponin I biosynthesis

Identifier: PWY-5203
Pathway class: Triterpenoid Biosynthesis
Linked pathways: (3S)-2,3-epoxy-2,3-dihydrosqualene -> alpha-amyrin biosynthesis -> lupeol biosynthesis -> epoxysqualene biosynthesis
Expected taxonomic range: Magnoliopsida
References: PMID 12644640, 11344312, 11510484, 12721381, 12365835, 11830145, 15134504, 8726748, 12172845, 9746369, 10552705, 16478469, 20350545, 10540988, 12492844, 12188349, 14751299

Summary:
General Background

Saponins are glycosides of triterpenoid (this pathway) or steroidal aglycones (see plant sterol biosynthesis) with a varying number of sugar side chains. Saponins are especially enriched in plant epidermal cells forming a protective surfactant that forms a soapy froth when mixed with water [PMID 12188349]. Found among a wide variety of plants legumes constitute a major source of saponins [Waller96a] [PMID 12644640]. The saponins isolated from soybean and other legumes, also referred to as soyasaponins, are derived from triterpenoid aglycones such as soyasapogenol A, B, E, medicagenic acid, hederagenin and bayogenin which have been identified through metabolic profiling [PMID 11830145].

Saponins possess a number of biological activities that have been intensively investigated over the last few decades. Extracts of plants rich on saponins have been demonstrated to have allelopathic, antiflammatory, hemolytic [Waller96a], cholesterol lowering [Sauvaire96] [PMID 10540988] and anticancer properties [PMID 15134504] but are also known to reduce the digestibility in ruminants [PMID 8726748, 10552705] and to be generally toxic to cold blooded animals and insects [Tava96].

The diversity in conjugation of saponins increases the biological activity of those compounds compared to their aglycone (sapogenin) complements [PMID 11344312]. In addition, saponin has been successfully tested as a cleaning agent for remediation of heavy metal contaminated soils [PMID 12365835]. However, the physiological significance of saponins in plants remains poorly understood and requires further research.

About This Pathway

The first committed step in the biosynthesis of triterpenoid saponins is the cyclization of 2,3-oxidosqualene, a common intermediate in the biosynthesis of terpenoids that marks both a branching point for phytosterols and triterpenoid biosyntheses [PMID 11510484] and primary (sterols) and secondary (triterpenoids) metabolism [PMID 9746369]. The reaction is carried out by a specific oxidosqualene cyclase (OSC), i.e. β-amyrin synthase (bAS) that catalyzes the formation of β-amyrin and is inducible upon treatment with methyljasmonate [PMID 12721381]. β-amyrin is the central compound that represents another branch point in the saponin biosynthesis and can be converted into at least five different triterpenoid aglycones in legumes [PMID 12492844].The cyclization of 2,3-oxidosqualene can generate more than 80 different skeleton types leading to tetra- and pentacyclic compounds via multiple (8-10) asymmetric centres in one single enzymatic step [PMID 14751299]. That clearly indicates the high stereospecificity of the enzyme involved in a series of intermediate reactions which mechanism has been thoroughly investigated [PMID 9746369].

The further decoration of β-amyrin towards the synthesis of soyasaponins involves hydroxylation and glycosylation reactions. In analogy to a series of similar oxidative reactions involved in the biosynthesis of brassinosteroids (brassinosteroid biosynthesis I, brassinosteroid biosynthesis II) the involvement of cytochrome P450 dependent monooxygenases have been expected for the formation of soysaponin [PMID 12644640] [PMID 14751299]. Just recently the characterization of a 24-hydroxylase being able to hydroxylate both β-amyrin to form olean-12-ene-3beta,24-diol and sophoradiol to generate soyasapogenol B has been reported [PMID 16478469]. The other steps of the pathway (C-22-hydroxylation) leading to soyasapogenol and/or relevant intermediates are also anticipated to be carried out by cytochrome P450's.

The remaining reaction of the pathway concerns the attachment of glycosidic residues to the sapogenin, leading to the formation of a saponin. The first step is the attachemnt of β-glucuronate, resulting in soyasapogenol B-3-O-β-glucuronide, which is catalyzed by soyasapogenol glucuronosyltransferase (UGASGT). This is followed by attachment of β-galactose and L-rhamnose, forming soyasaponin I [PMID 20350545].
